Mitogen-activated protein kinase kinase kinase 4 (MAP3K4, UniProt Q9Y6R4)

Organism: Homo sapiens
Cofactors: Magnesium
EC: 2.7.11.25

Function:
Component of a protein kinase signal transduction cascade. Activates the CSBP2, P38 and JNK MAPK pathways, but not the ERK pathway. Specifically phosphorylates and activates MAP2K4 and MAP2K6

Reactions catalysed:
Mitogen-activated protein kinase kinase kinase 1 => Mitogen-activated protein kinase kinase kinase 1 + Phosphate

Reactions it takes part in:
Cell division control protein 42 homolog with GTP + Mitogen-activated protein kinase kinase kinase 4 => Mitogen-activated protein kinase kinase kinase 4 + Cell division control protein 42 homolog with GTP